Pathway figure: Current Insights and Advancements in Head and Neck Cancer: Emerging Biomarkers and Therapeutics with Cues from Single Cell and 3D Model Omics Profiling
Paper: Current Insights and Advancements in Head and Neck Cancer: Emerging Biomarkers and Therapeutics with Cues from Single Cell and 3D Model Omics Profiling. Yashika Jawa, et al. Front Oncol. 2021;11:676948. PMC8418074, F4
Automatic matches of the figure's words to Homo sapiens gene names (unchecked): NOTCH1, EP300, CREBBP, NSD1, FBXW7, ATM, CDKN2A, EGFR, GRB2, PTEN, CDK4, MTOR, MYC, JUN, TP53, STAT3, RB1, KEAP1, CUL3, CD28, KRT6C, KRT6B, APC, CD3D, CD4

Caption: Genes altered in HNC at genomic and transcript levels. (A) Mutations in NOTCH gene pathway leads to cell growth and evasion of apoptosis, whereas (B) in RTKs (VEGFR, EGFR, FGFR) lead to alterations through RAS/RAF/MAPK pathway or PI3K/AKT/mTOR axis, eventually leading to uncontrolled cell proliferation, (C) in JAK/STAT pathway increase angiogenesis. (D) The integrins (ITGA 3 and ITGA 5), uPA, and MMP 1,2,3,9.10,13 are all involved in ECM digestion and remodeling. (E) MHC I and MHC II expression is altered to evade recognition by immune cells. (F) Oxidative stress is increased due to mutations in genes like NRF2, whereas (G) mutations in NSD1, MLL2, ATM are characteristic of genomic instability. HPV proteins E6 and E7 inhibit TP53 and RB1. All eventually leading to uncontrolled cell proliferation and (H), multiple other genes are altered, producing significant effects.
